ikbkg (ZFIN:ZDB-GENE-050327-68)
GO-CAM causal activity model. Organism: Danio rerio.

Annotated activities:
- ikbkg acts causally upstream of or within I-kappaB phosphorylation [PMID 16051172]
- ikbkg acts causally upstream of or within positive regulation of canonical NF-kappaB signal transduction [PMID 16051172]
- ikbkg has protein binding [PMID 16051172]